Organism: Homo sapiens
Source: DisGeNet, disease

Members (3):
- GNAI2, PRKAR1A, TP53

Category: Tumors of Adrenal Cortex